Organism: Escherichia coli K-12 MG1655
EC: 1.1.1.79, 1.1.1.81
Location: Cytoplasm (Probable)
General function: Involved in oxidoreductase activity, acting on the CH-OH group of donors, NAD or NADP as acceptor
Specific function: Catalyzes the NADPH-dependent reduction of glyoxylate and hydroxypyruvate into glycolate and glycerate, respectively. Inactive towards 2-oxo-D-gluconate, 2-oxoglutarate, oxaloacetate and pyruvate. Only D- and L-glycerate are involved in the oxidative activity with NADP. Activity with NAD is very low

## Reactions
Glyceric acid + NAD(P)(+) => Hydroxypyruvic acid + NAD(P)H

## Pathways
Glycine, serine and threonine metabolism (ec00260); Glyoxylate and dicarboxylate metabolism (ec00630); Metabolic pathways (eco01100); Microbial metabolism in diverse environments (ec01120); Pyruvate metabolism (ec00620)

## Metabolites
D-Lactaldehyde; Glyceric acid; Glycolate; Glycolic acid; Glyoxylic acid; Hydrogen ion; Hydroxypyruvic acid; NAD; NADH; NADP; NADPH; Pyruvaldehyde

## Gene Ontology
Function: binding; catalytic activity; cofactor binding; oxidoreductase activity; oxidoreductase activity, acting on CH-OH group of donors; oxidoreductase activity, acting on the CH-OH group of donors, NAD or NADP as acceptor
Process: metabolic process

## References
PMID 9278503, PMID 10493123, PMID 16738553, PMID 11237876, PMID 8905232

Protein: Glyoxylate/hydroxypyruvate reductase A (ghrA, b1033, UniProt P75913); also called 2-ketoacid reductase